Pathway figure: Anti-Epidermal Growth Factor Receptor Therapy in Head and Neck Squamous Cell Carcinoma: Focus on Potential Molecular Mechanisms of Drug Resistance
Paper: Anti-Epidermal Growth Factor Receptor Therapy in Head and Neck Squamous Cell Carcinoma: Focus on Potential Molecular Mechanisms of Drug Resistance. Carolien Boeckx, et al. Oncologist. 2013 Jul;18(7):850-864. PMC3720640, F3
Automatic matches of the figure's words to Homo sapiens gene names (unchecked): PTPRS, SRC, PTEN, CCND1

Caption: Possible mechanisms of resistance to EGFR-targeted therapy in HNSCC described in this review: (1) overexpression of ligands, (2) activating mutations in EGFR, (3) translocation of EGFR to the nucleus, (4) loss of PTPRS, (5) activating Ras mutations, (6) downregulation of DUSP, (7) activating mutations in PIK3CA or inactivating mutations in PTEN, (8) activation of Src kinases, (9) dysregulation of the STAT pathway, (10) heterodimerization with other ErbB family members, (11) parallel signaling of other receptors, IGF-1R or MET, (12) overexpression of the Aurora kinase A and B, (13) deregulation of cyclin D1 or the A870G polymorphism, (14) loss of functional p53, and (15) activation of HIF-1 signaling.Abbreviations: EGFR, epidermal growth factor receptor; HNSCC, head and neck squamous cell carcinoma; STAT, signal transducer and activator of transcription.
